Organism: Homo sapiens
Source: DisGeNet, disease

Members (4):
APOA1, APOA5, CETP, FTO

Category: Pediatric Obesity